Caption: Optimized synthetic pathway for the synthesis of 2-phenylaminobenzimidazole from thiourea.
Paper: Copper-Promoted One-Pot Approach: Synthesis of Benzimidazoles. S. N. Murthy Boddapati, et al. Molecules. 2020 Apr;25(8):1788. PMC7221555, S2
Pathway figure: Optimized synthetic pathway for the synthesis of 2-phenylaminobenzimidazole from thiourea
